One subsystem of Published model iRS605_fixed, a genome-scale metabolic model of an organism that the file does not name: 1 reaction.
The model file names no subsystems; reactions are grouped by the subsystem or pathway that their identifiers have in BiGG, VMH, KEGG or MetaCyc, so a group may be only a fragment of its pathway.

1. ATP maintenance requirment, EC 3.6.1.15, 3.6.1.3, 3.6.1.5
   ATP + H2O -> ADP + H+ + Phosphate  (cytosol)

Subsystem: Biomass and maintenance functions